Bifunctional purine biosynthesis protein purH (purH, PA4854); also called Phosphoribosylaminoimidazolecarboxamide formyltransferase, AICAR transformylase, IMP cyclohydrolase, ATIC, IMP synthase, Inosinicase

Organism: Pseudomonas aeruginosa PAO1
Location: Cytoplasmic
General function: Involved in IMP cyclohydrolase activity
Specific function: 10-formyltetrahydrofolate + 5-amino-1-(5- phospho-D-ribosyl)imidazole-4-carboxamide = tetrahydrofolate + 5- formamido-1-(5-phospho-D-ribosyl)imidazole-4-carboxamide

Gene Ontology:
Function: catalytic activity; cyclohydrolase activity; glycine hydroxymethyltransferase activity; hydrolase activity; hydrolase activity, acting on carbon-nitrogen (but not peptide) bonds; hydrolase activity, acting on carbon-nitrogen (but not peptide) bonds, in cyclic amidines; hydroxymethyl-, formyl- and related transferase activity; IMP cyclohydrolase activity; methyltransferase activity; phosphoribosylaminoimidazolecarboxamide formyltransferase activity; transferase activity; transferase activity, transferring one-carbon groups
Process: cellular nitrogen compound metabolic process; IMP biosynthetic process; metabolic process; nitrogen compound metabolic process; nucleobase, nucleoside and nucleotide metabolic process; nucleobase, nucleoside, nucleotide and nucleic acid metabolic process; nucleoside phosphate metabolic process; nucleotide metabolic process; purine nucleoside monophosphate biosynthetic process; purine nucleotide biosynthetic process; purine nucleotide metabolic process; purine ribonucleoside monophosphate biosynthetic process